2-Deoxy-3-keto-scyllo-inosamine (cpd17702) in ModelSEED biochemistry

formula C6H12NO4, charge 1; SMILES [NH3+][C@H]1CC(=O)[C@H](O)[C@@H](O)[C@@H]1O; InChIKey FSUGCKMUTGKWIE-YGIVHSIPSA-O

Synonyms: (1S,2R,3S,4R)-2,3,4-trihydroxy-5-oxocyclohexanaminium; (2R,3S,4R,5S)-5-amino-2,3,4-trihydroxycyclohexan-1-one; 3-Amino-2,3-dideoxy-scyllo-inosose; 3-amino-2,3-dideoxy-scyllo-inosose; 3-amino-2,3-dideoxy-scyllo-inosose(1+); 3-ammonio-2,3-dideoxy-scyllo-inosose; 5-amino-2,3,4-trihydroxycyclohexanone

KEGG C17581; MetaCyc CPD-14123; ChEBI 65002

Formed in:
- NAD + 2-Deoxy-scyllo-inosamine <=> NADH + H+ + 2-Deoxy-3-keto-scyllo-inosamine (rxn15846, EC 1.1.1.-, 1.1.1.329)
- S-Adenosyl-L-methionine + 2-Deoxy-scyllo-inosamine => L-Methionine + H+ + 5'-Deoxyadenosine + 2-Deoxy-3-keto-scyllo-inosamine (rxn15847, EC 1.1.-.-, 1.1.99.-)
- 2-Deoxy-scyllo-inosamine + NAD-P-OR-NOP <=> H+ + 2-Deoxy-3-keto-scyllo-inosamine + NADH-P-OR-NOP (rxn23399, EC 1.1.1.-, 1.1.1.329)
- NADP + 2-Deoxy-scyllo-inosamine <=> NADPH + H+ + 2-Deoxy-3-keto-scyllo-inosamine (rxn37181, EC 1.1.1.-)
Consumed in:
- L-Glutamine + 2-Deoxy-3-keto-scyllo-inosamine <=> 2-Oxoglutaramate + 2-Deoxystreptamine (rxn15845, EC 2.6.1.-, 2.6.1.101)